AMMECR1: innate immunity interactions
Curated in InnateDB. Organism: Homo sapiens.

- AMMECR1 interacts with ELAVL1 (physical association; AMMECR1 rna). anti bait coimmunoprecipitation, epithelial cell, cervical cancer cell line, PMID 19322201